AMA1 (SGD:S000003457)
GO-CAM causal activity model. Organism: Saccharomyces cerevisiae S288C.

Annotated activities:
- AMA1 acts in positive regulation of anaphase-promoting complex-dependent catabolic process (part of meiotic cell cycle) [PMID 11114178]
- AMA1 acts in ascospore formation [PMID 11114178]
- AMA1 acts in meiosis I [PMID 11114178]
- AMA1 acts in synaptonemal complex assembly [PMID 23101628]
- AMA1 acts in ascospore wall assembly [PMID 15590821]
- AMA1 acts in positive regulation of protein catabolic process [PMID 21118994]
- AMA1 acts in meiotic DNA integrity checkpoint signaling [PMID 23101628]
- AMA1 acts in positive regulation of ascospore-type prospore membrane formation [PMID 32788308]
- AMA1 acts in meiotic chromosome segregation [PMID 23101628]
- AMA1 has ubiquitin ligase activator activity [PMID 15797379]
Other statements:
- AMA1 (part of anaphase-promoting complex) [PMID 11114178]